Pathway figure: Molecular mechanisms linking ROS, antioxidants, and the insulin signalling pathway
Paper: An Intimate Relationship between ROS and Insulin Signalling: Implications for Antioxidant Treatment of Fatty Liver Disease. Aurèle Besse-Patin, et al. Int J Cell Biol. 2014;2014:519153. PMC3944655, F1
Text mining of the figure suggests these Homo sapiens genes: PTEN, IRS1, IRS2, SIRT3

Caption: Molecular mechanisms linking ROS, antioxidants, and the insulin signalling pathway. To allow a response to insulin stimulation, ROS are relieving insulin receptor's inhibition by phosphatases such as PTP1B. When the cellular environment shifts to an oxidative one, because of increased mitochondrial respiration and ROS release for example, the stress-sensitive kinases are activated upon redox-sensitive phosphatases inhibition. Theses kinases are inhibiting signal amplification by inhibitory phosphorylation of IRS proteins. Mitochondrial ROS can be regulated by PGC-1α-dependent detoxification system (Sirt3, SOD, GPx) or by specific mitochondrial antioxidants (SS31, MitoQ).
